# SNARE complex (Vti1b, Stx7, Stx8, Vamp8)

Organism: Mus musculus
Source: CORUM
Purification: coimmunoprecipitation
Reference: PMID 15640147

SNARE (N-ethylmaleimide-sensitive factor attachment protein receptor) complexes are responsible for membrane fusion in the secretory pathway.

Subunits (4):
- Stx7 (syntaxin 7): Syntaxin-7
- Stx8 (syntaxin 8): Syntaxin-8
- Vamp8 (vesicle-associated membrane protein 8): Vesicle-associated membrane protein 8
- Vti1b (vesicle transport through interaction with t-SNAREs 1B): Vesicle transport through interaction with t-SNAREs homolog 1B 

Functions: vesicle fusion; synaptic vesicle transport; synaptic vesicle exocytosis
